The Non-selective Cation Channel-2 (NSCC2) Family (TC 1.A.15)

Transporter Classification Database family. Class 1: Channels/Pores; subclass 1.A: α-Type Channels.

Members of the NSCC2 family have been sequenced from various yeast, fungal and animals species including Saccharomyces cerevisiae, Drosophila melanogaster and Homo sapiens. These proteins are the Sec62 proteins, believed to be associated with the Sec61 and Sec63 constituents of the general protein secretory systems of yeast microsomes. They are also the non-selective cation (NS) channels of the mammalian cytoplasmic membrane. The yeast Sec62 protein has been shown to be essential for cell growth. The mammalian NS channel proteins have been implicated in platelet derived growth factor (PDGF)-dependent single channel current in fibroblasts. These channels are essentially closed in serum deprived tissue-culture cells and are specifically opened by exposure to PDGF. The channels are reported to exhibit equal selectivity for Na+ , K+ and Cs+ with low permeability to Ca2+ , and no permeability to anions. Channel open probability is voltage- and cytoplasmic Ca2+-independent.

Sequenced NSCC2 family proteins are 283-402 amino acyl residues in length and exhibit two putative transmembrane α-helical spanners (TMSs). The S. cerevisiae protein, of 283 amino acyl residues, has cytoplasmic N- and C-termini with two putative TMSs at positions 159-178 and 193-213. The C-terminal 25 residues are rich in arginine and lysine. The animal proteins are about 30% identical to the yeast proteins. It is not known if the yeast proteins can function as ion channels or if the animal proteins facilitate protein secretion. These proteins have been reported to be present in both endoplasmic reticular and cytoplasmic membranes. In spite of their observed low Ca2+ conductance, the mammalian NSCC2 proteins are irreversibly activated by maitotoxin (MTX). MTX may also form pores at higher concentrations (Egido et al., 2008). NSCC2 channels are believed to provide entry pathways in response to growth factors.

The generalized transport reaction catalyzed by members of the NSCC2 family is:

Cation (out) cation (in)